Possible Homo sapiens genes, matched automatically to the figure's text: PTEN, PDK1, MTOR

Caption: Driver genetic lesions in papillary thyroid carcinoma. In both panels, colored and gray proteins indicate activated or non-activated proteins, respectively. Line thickness is proportional to the extent of activation. (A) As depicted, BRAF exerts its activity via MEK1 and MEK2 proteins, which in turn activate ERK1 and ERK2. Activated proteins translocate into the nucleus where activate distinct nuclear transcription factors, enhancing gene transcription. BRAFV600E mutation, common in PTCs as well as other epithelial-derived tumors, leads to the constitutive activation of BRAF protein, which leads to the hyper-activation of downstream effectors of the MAPK pathway, as well as to non-responsiveness to ERK inhibitory feedback on BRAF itself. PTC patients with RET gene fusions (namely RET/PTC) show a phenotype - and a gene expression profile - that is similar to BRAFV600E PTCs. (B) RAS protein(s) operates upstream the MAPK and phosphoinositide-3 kinase (PI3K) pathways. Specific somatic mutations in RAS genes (HRAS, KRAS and NRAS) maintain RAS protein in a constitutive active state. Such hyper-activation mediates its cellular effects either by the activation of the MAPK cascade and the PI3K pathway, while PAX8-PPARg gene fusion leads to the inhibition of the PTEN inhibitory effect and to the activation of PI3K signaling. Modified from Pathway Central (Qiagen).
Paper: The “next-generation” knowledge of papillary thyroid carcinoma. Valerio Costa, et al. Cell Cycle. 2015 Jul 3;14(13):2018-2021. PMC4614799, F1
Pathway figure: Driver genetic lesions in papillary thyroid carcinoma
